Organism: Homo sapiens
Source: UniProt family, family

Members (7):
IP6K1, IP6K2, IP6K3, IPMK, ITPKA, ITPKB, ITPKC

Category: Inositol phosphokinase (IPK)